Methylglyoxal Metabolism in Escherichia coli O139:H28 str. E24377A
Subsystem of iEcE24377_1341, a genome-scale metabolic model of Escherichia coli O139:H28 str. E24377A. It holds 9 reactions and 8 genes.

- Aminoacetone + H2O + O2 => Hydrogen peroxide + Methylglyoxal + Ammonium in the cytosol. Aminoacetone:oxygen oxidoreductase(deaminating)(flavin-containing) (EC 1.4.3.4, 1.4.3.21, 1.4.3.6), no gene assigned. Rhea 28187, 28189; KEGG R02529; MetaNetX MNXR95149.
- H+ + Methylglyoxal + Nicotinamide adenine dinucleotide phosphate - reduced => Acetol cytosol + Nicotinamide adenine dinucleotide phosphate in the cytosol. Aldose reductase (methylglyoxal) (EC 1.1.1.-), encoded by dkgA [EcE24377A_3480] or dkgB [EcE24377A_0213] or EcE24377A_2005 or EcE24377A_3470. Rhea 27986, 27988; KEGG R02528; MetaNetX MNXR95788.
- H2O + Methylglyoxal => H+ + D-Lactate in the cytosol. Glyoxalase III (EC 4.2.1.130), no gene assigned. Rhea 27757, 27755; KEGG R09796; MetaNetX MNXR100354.
- Reduced glutathione + Methylglyoxal => (R)-S-Lactoylglutathione in the cytosol. Lactoylglutathione lyase (EC 4.4.1.5), encoded by gloA [EcE24377A_1862]. Rhea 19071, 19072; KEGG R02530; MetaNetX MNXR100355.
- H2O + (R)-S-Lactoylglutathione => Reduced glutathione + H+ + D-Lactate in the cytosol. Hydroxyacylglutathione hydrolase (EC 3.1.2.6), encoded by gloB [EcE24377A_0217]. Rhea 25246, 25247; KEGG R01736; MetaNetX MNXR100353.
- H+ + Methylglyoxal + Nicotinamide adenine dinucleotide - reduced => D-Lactaldehyde + Nicotinamide adenine dinucleotide in the cytosol. D-Lactaldehyde:NAD+ 1-oxidoreductase (EC 1.1.1.79, 1.1.1.78), encoded by gldA [EcE24377A_4485]. Rhea 24531, 24529; KEGG R02527; MetaNetX MNXR101008.
- H+ + D-Lactaldehyde + Nicotinamide adenine dinucleotide - reduced <=> (R)-Propane-1,2-diol + Nicotinamide adenine dinucleotide in the cytosol. Lacaldehyde reductase (R-propane-1,2-diol forming) (EC 1.1.1.77), no gene assigned. Rhea 23872, 23874; KEGG R03080; MetaNetX MNXR95713.
- H+ + Methylglyoxal + Nicotinamide adenine dinucleotide phosphate - reduced => L-Lactaldehyde + Nicotinamide adenine dinucleotide phosphate in the cytosol. L-Lactaldehyde:NADP+ 1-oxidoreductase (EC 1.1.1.283, 1.2.1.49), no gene assigned. Rhea 21750, 21749; KEGG R02260; MetaNetX MNXR101010.
- Dihydroxyacetone phosphate => Methylglyoxal + Phosphate in the cytosol. Methylglyoxal synthase (EC 4.2.3.3), encoded by mgsA [EcE24377A_1078]. Rhea 17939, 17938; KEGG R01016; MetaNetX MNXR101551.